Reaction catalysed:
- Endohydrolysis of alpha-D-GalA-(1->2)-alpha-L-Rha glycosidic bond in the rhamnogalacturonan I backbone with initial inversion of anomeric configuration releasing oligosaccharides with beta-D-GalA at the reducing end

Swiss-Prot proteins (14 in 10 organisms):
- Aspergillus aculeatus: rhgA (Q00001)
- Aspergillus fischeri (strain ATCC 1020 / DSM 3700 / CBS 544.65 / FGSC A1164 / JCM 1740 / NRRL 181 / WB 181) (Neosartorya fischeri): rhgB (A1DED1)
- Aspergillus flavus (strain ATCC 200026 / FGSC A1120 / IAM 13836 / NRRL 3357 / JCM 12722 / SRRC 167): rhgA (B8NK45), rhgE (B8NKB9)
- Aspergillus fumigatus (strain ATCC MYA-4609 / CBS 101355 / FGSC A1100 / Af293) (Neosartorya fumigata): rhgB (Q4WV23)
- Aspergillus fumigatus (strain CBS 144.89 / FGSC A1163 / CEA10) (Neosartorya fumigata): rhgB (B0Y0Q3)
- Aspergillus nidulans (strain FGSC A4 / ATCC 38163 / CBS 112.46 / NRRL 194 / M139) (Emericella nidulans): rhgA (Q5ARE6)
- Aspergillus niger: rhgA (P87160), rhgB (P87161)
- Aspergillus niger (strain ATCC MYA-4892 / CBS 513.88 / FGSC A1513): rhgA (A2QYE5), rhgB (A2R3G4)
- Aspergillus oryzae (strain ATCC 42149 / RIB 40) (Yellow koji mold): rhgA (Q2U293), rhgB (Q2TWN8)
- Aspergillus terreus (strain NIH 2624 / FGSC A1156): rhgB (Q0CFC7)

This is EC 3.2.1.171, rhamnogalacturonan hydrolase.
Other names: RG-hydrolase
Class: Hydrolases (EC 3.-.-.-) > Glycosylases (EC 3.2.-.-) > Glycosidases, i.e. enzymes hydrolyzing O- and S-glycosyl compounds (EC 3.2.1.-)
Comments:
- The enzyme is part of the degradation system for rhamnogalacturonan I in Aspergillus aculeatus.
